Pathway figure: Comparative Transcriptome Analysis of Bombyx mori (Lepidoptera) Larval Midgut Response to BmNPV in Susceptible and Near-Isogenic Resistant Strains
Paper: Comparative Transcriptome Analysis of Bombyx mori (Lepidoptera) Larval Midgut Response to BmNPV in Susceptible and Near-Isogenic Resistant Strains. Xue-Yang Wang, et al. PLoS One. 2016;11(5):e0155341. PMC4864234, Fig 7
Text mining of the figure suggests these Homo sapiens genes: PDK1, TRIM25, PDK2, PDK4, PDK3, GPT2, POMC

Caption: V-ATPase is activated by LPH to promote viral entry into the cytoplasm, a process which was also effected by PAN1 and otoferlin. BAT1 related channel could serve as an alternative pathway for virus transmembrane transport. The released nucleocapsid is transported into the nucleus with the help of EFP. During replication, EFHP, ASGPA, ALT2, U2AF, ACT5 and ZRDP play an important role in facilitating virus replication. MFS is induced by the virus to increase cell volume leading to cell death. At the same time, the apoptosis process could be triggered by PDK to inhibit BmNPV infection.
